SM 164
Mus musculus, Comparative Toxicogenomics Database, MeSH C533467

Interactions in context:
- [ZFP91 protein co-treated with benzyloxycarbonylvalyl-alanyl-aspartyl fluoromethyl ketone co-treated with SM 164 co-treated with TNF protein] results in increased phosphorylation of MLKL protein (PMID 34942311)
- [benzyloxycarbonylvalyl-alanyl-aspartyl fluoromethyl ketone co-treated with SM 164 co-treated with TNF protein] results in increased phosphorylation of RIPK1 protein (PMID 34942311)
- necrostatin-1 inhibits the reaction [ZFP91 protein promotes the reaction [[benzyloxycarbonylvalyl-alanyl-aspartyl fluoromethyl ketone co-treated with SM 164 co-treated with TNF protein] results in increased phosphorylation of RIPK1 protein]] (PMID 34942311)
- ZFP91 protein promotes the reaction [[benzyloxycarbonylvalyl-alanyl-aspartyl fluoromethyl ketone co-treated with SM 164 co-treated with TNF protein] results in increased phosphorylation of RIPK1 protein] (PMID 34942311)
- [benzyloxycarbonylvalyl-alanyl-aspartyl fluoromethyl ketone co-treated with SM 164 co-treated with TNF protein] results in increased phosphorylation of RIPK3 protein (PMID 34942311)
- necrostatin-1 inhibits the reaction [ZFP91 protein promotes the reaction [[benzyloxycarbonylvalyl-alanyl-aspartyl fluoromethyl ketone co-treated with SM 164 co-treated with TNF protein] results in increased phosphorylation of RIPK3 protein]] (PMID 34942311)
- ZFP91 protein promotes the reaction [[benzyloxycarbonylvalyl-alanyl-aspartyl fluoromethyl ketone co-treated with SM 164 co-treated with TNF protein] results in increased phosphorylation of RIPK3 protein] (PMID 34942311)

Effects on cell and tissue processes:
- [benzyloxycarbonylvalyl-alanyl-aspartyl fluoromethyl ketone co-treated with SM 164 co-treated with TNF protein] results in decreased cellular metabolic process, in Fibroblasts, Cell Line (PMID 34942311)
- ZFP91 protein promotes the reaction [[benzyloxycarbonylvalyl-alanyl-aspartyl fluoromethyl ketone co-treated with SM 164 co-treated with TNF protein] results in decreased cellular metabolic process], in Fibroblasts, Cell Line (PMID 34942311)
- [benzyloxycarbonylvalyl-alanyl-aspartyl fluoromethyl ketone co-treated with SM 164 co-treated with TNF protein] results in increased necrotic cell death, in Fibroblasts, Cell Line (PMID 34942311)
- ZFP91 protein promotes the reaction [[benzyloxycarbonylvalyl-alanyl-aspartyl fluoromethyl ketone co-treated with SM 164 co-treated with TNF protein] results in increased necrotic cell death], in Fibroblasts, Cell Line (PMID 34942311)
